Reactions and enzymes of one metabolic pathway
-  (EC 2.3.1): malonyl-CoA + [a holo malonate decarboxylase acyl-carrier-protein] = coenzyme A + malonyl-[holo malonate decarboxylase acyl-carrier protein]
   note: natural substrates, generic, protein
   ids: MetaCyc RXN-9728
- acetyl-S-ACP:malonate ACP transferase (EC 2.3.1.187): acetyl-[holo malonate decarboxylase acyl-carrier protein] + malonate = malonyl-[holo malonate decarboxylase acyl-carrier protein] + acetate
   note: natural substrates, generic, protein
   ids: MetaCyc RXN-9729
- malonyl-S-ACP decarboxylase (EC 4.1.1.87) [Bacillus subtilis subsp. subtilis str. 168 pksF]: malonyl-[holo malonate decarboxylase acyl-carrier protein] + H+ = acetyl-[holo malonate decarboxylase acyl-carrier protein] + CO2
   note: natural substrates, generic, protein
   ids: MetaCyc RXN-9730
Gene names in square brackets are Swiss-Prot proteins with that EC number.

Pathway: malonate degradation I (biotin-independent) (MetaCyc pathway; reactions matched in BKMS-react)